Organism: Homo sapiens

Regulation collected from pathway and interaction resources:
1. HHEX (Hematopoietically-expressed homeobox protein HHEX) acts on [this gene product] [SPIKE; PMID 10767553]
2. PPP3CA (Protein phosphatase 3 catalytic subunit alpha) acts on [this gene product] [DEPOD; PMID 12065290]
3. PPP3CB (Serine/threonine-protein phosphatase 2B catalytic subunit beta isoform) acts on [this gene product] [DEPOD; PMID 12065290]
4. PPP3CC (Serine/threonine-protein phosphatase 2B catalytic subunit gamma isoform) acts on [this gene product] [DEPOD; PMID 12065290]
5. Signalling regulators without a cited paper, each activates [this gene product]: NR3C1 [Wang]
6. HNF4A (Hepatocyte nuclear factor 4-alpha) induces transcription of [this gene product] [ExTRI, GEREDB, PAZAR, TFactS, DoRothEA confidence D; PMID 14701722, 16584384, 17640976, 18483185, 20576918]
7. RARA (Retinoic acid receptor alpha) induces transcription of [this gene product] [ExTRI, TFactS; PMID 10722729, 12105223, 12547402, 14701722]
8. HNF1A (Hepatocyte nuclear factor 1-alpha) induces transcription of [this gene product] [ExTRI, GEREDB, NTNU.Curated, TFactS; PMID 12547402, 14701722, 20576918]
9. NR0B2 (Nuclear receptor subfamily 0 group B member 2) represses transcription of [this gene product] [ExTRI, KEGG, NTNU.Curated; PMID 11438503, 14701722, 16123152]
10. CEBPB (CCAAT/enhancer-binding protein beta) induces transcription of [this gene product] [TFactS, TRRUST, DoRothEA confidence A; PMID 11031103, 14701722]
11. CEBPA (CCAAT/enhancer-binding protein alpha) induces transcription of [this gene product] [PAZAR, RegNetwork, TRED, TRRUST, DoRothEA confidence A; PMID 11031103]
12. E2F4 (Transcription factor E2F4) regulates transcription of [this gene product] [HTRIdb; PMID 17531812]
13. FOXP3 (Forkhead box protein P3) regulates transcription of [this gene product] [HTRIdb; PMID 20554955]
14. NR3C1 (Glucocorticoid receptor) induces transcription of [this gene product] [ExTRI, NTNU.Curated; PMID 16123152]
15. RXRA (Retinoic acid receptor RXR-alpha) induces transcription of [this gene product] [TFactS; PMID 14701722]
16. Binding partners, no direction known: ARL6IP6 [HuRI, IntAct; PMID 32296183]

Intercellular roles and location: cell surface, plasma membrane, receptor, transmembrane, transporter

Target: SLC10A1
Identifier: Q14973
Protein name: Hepatic sodium/bile acid cotransporter